Category: E3 ubiquitin-protein ligase UBR1-like
Organism: Homo sapiens
Source: UniProt family, family

Members (3):
UBR1, UBR2, UBR3